Type II iodothyronine deiodinase (gene DIO2, UniProt Q5I3B2, BMDBP00546)

Organism: Bos taurus
Type: enzyme
EC: 1.21.99.4
General function: Involved in selenium binding
Specific function: Responsible for the deiodination of T4 (3,5,3',5'-tetraiodothyronine) into T3 (3,5,3'-triiodothyronine). Essential for providing the brain with appropriate levels of T3 during the critical period of development.

Associated metabolites:
Thyroxine; Selenium; Selenocysteine; Iodide